N-(4-O-(2-methoxy,phenoxyethylaminobutyl)-3-methoxybenzyl)nonamide
Homo sapiens, Comparative Toxicogenomics Database, MeSH C482267

N-(4-O-(2-methoxy,phenoxyethylaminobutyl)-3-methoxybenzyl)nonamide results in increased expression of protein:
- NOS3 (PMID 14508237)
